SYT7
Organism: Homo sapiens
Identifier: O43581
Protein name: Synaptotagmin-7

Regulation collected from pathway and interaction resources:
1. FOXP3 (Forkhead box protein P3) regulates transcription of SYT7 [HTRIdb; PMID 20554955]
2. hsa-let-7e-5p targets the mRNA of SYT7 [miRTarBase; PMID 31663645]
3. hsa-miR-330 targets the mRNA of SYT7 [miRTarBase; PMID 31663645]
4. hsa-miR-4286 targets the mRNA of SYT7 [miRTarBase; PMID 31663645]
5. hsa-miR-432 targets the mRNA of SYT7 [miRTarBase; PMID 31663645]
6. hsa-miR-4488 targets the mRNA of SYT7 [miRTarBase; PMID 31663645]

Intercellular roles and location: intracellular, plasma membrane, transmembrane